Hypoxia signalling pathway: (A) Under normoxic conditions HIFA is hydroxylated by prolyl hydroxylase domain proteins (PHDs), allowing the interaction between HIFA and the von Hippel-Lindau protein (pVHL)
Hypoxia-induced therapy resistance: Available hypoxia-targeting strategies and current advances in head and neck cancer. Victoria L. Codony, et al. Transl Oncol. 2021 Mar;14(3):101017. PMC7814189, F1

Hypoxia signalling pathway: (A) Under normoxic conditions HIF-α is hydroxylated by prolyl hydroxylase domain proteins (PHDs), allowing the interaction between HIF-α and the von Hippel-Lindau protein (pVHL). Consequently, pVHL will recruit an E3 ubiquitin ligase complex that will target HIF-α for proteasomal degradation. (B) Under hypoxic conditions however, the hydroxylation reaction does not take place and HIF-α is now free to translocate into the nucleus and associate with HIF-1β and coactivator p300/CBP, forming a heterodimeric transcription complex. Binding of this HIF-α/β complex to hypoxia response elements (HREs) will result in the upregulation of HIF target genes, regulating various cellular processes such as angiogenesis (VEGF and ANG-1/2), invasiveness (Vimentin), metabolism (CA9 and GLUT-1/3) and immunity (TGF-β and PD-L1).

Automatic matches of the figure's words to Homo sapiens gene names (unchecked): VEGFD, VEGFB, PGF, VEGFA, VEGFC, CA9, SLC2A3, CD274, TGFB1, TGFB2, TGFB3, OPN1LW
